# Serine/threonine-protein phosphatase dullard (gene DULLARD, UniProt Q1RMV9, BMDBP00139)

Organism: Bos taurus
Type: enzyme
EC: 3.1.3.16
General function: Involved in protein serine/threonine phosphatase activity
Specific function: Serine/threonine phosphatase which may be required for proper nuclear membrane morphology. Involved in LPIN1 dephosphorylation. May antagonize BMP signaling

## Associated metabolites
Phosphate